SLD7 (SGD:S000005586)
Organism: Saccharomyces cerevisiae S288C
Type: Gene Ontology causal activity model

Annotated activities:
- SLD7 has no recorded molecular function [GO_REF:0000015]
- SLD7 acts in regulation of DNA-templated DNA replication initiation [PMID 21487389]
Other statements:
- SLD7 (located in chromosome, centromeric region) [PMID 23746350]
- SLD7 (located in cytoplasm) [PMID 14690591]
- SLD7 (located in endoplasmic reticulum) [PMID 14690591]
- SLD7 (located in nuclear envelope) [PMID 14690591]
- SLD7 (located in nucleus) [PMID 14562095]
- SLD7 (part of DNA replication preinitiation complex) [PMID 21487389]